Organism: Gluconobacter oxydans 621H
Source: RegPrecise 3
Regulator type: Transcription factor
Regulation mode: repressor
Size: 2 genes in 1 operons
Method: comparative genomics reconstruction; positions are relative to the first gene's start codon

Regulated operons:
Operon groS-groL
  Site: TTGGCACTCTCCATGTGAGAGTGCCAA at -92 (score 7.1)
  groS (GOX1901): Heat shock protein 60 family co-chaperone GroES
  groL (GOX1902): Heat shock protein 60 family chaperone GroEL

Regulon: HrcA regulon
Biological process: Heat shock response
Effector: Heat shock
Regulator family: HrcA
Regulator locus tag: GOX1283
Regulog: HrcA - Rhodospirillales
